# tyramine
Type: small molecule
Organism: Homo sapiens
Identifier: CHEBI:15760

Targets:
tyramine (small molecule) up-regulates the quantity of dopamine (small molecule) as its precursor. NBK536726